Pathway figure: Non-nucleoside Inhibitors of BasE, An Adenylating Enzyme in the Siderophore Biosynthetic Pathway of the Opportunistic Pathogen Acinetobacter baumannii
Paper: Non-nucleoside Inhibitors of BasE, An Adenylating Enzyme in the Siderophore Biosynthetic Pathway of the Opportunistic Pathogen Acinetobacter baumannii. João Neres, et al. J Med Chem. ;56(6):2385-2405. PMC3621123, F2

Caption: BasE binds 2,3-dihydroxybenzoic acid 8 and ATP then catalyzes their condensation to form an intermediate acyl-adenylate 9 that remains tightly bound. In a second half reaction, BasE catalyzes the transfer of the acyl group (blue) onto a nucleophilic sulfur atom of the aryl carrier domain of BasF to provide the acylated complex 10 with the release of AMP. Further steps are catalyzed by BasD, BasA and BasB, incorporating threonine and N-hydroxyhistamine to yield pre-acinetobactin 11. This molecule undergoes a facile rearrangement to the isoxazolidinone isomer of acinetobactin 1 that is likely promoted via an internal hydrogen bond with the oxazoline nitrogen atom in conjunction with the proximal imidazole moiety that serves to deprotonate the N-hydroxyamide functional group.
